Palm (MGI:MGI:1261814)
Organism: Mus musculus
Type: Gene Ontology causal activity model

Annotated activities:
- Palm has D3 dopamine receptor binding; input Drd3 [PMID 16386234]
- Palm has cytoskeletal protein-membrane anchor activity [PMID 9813098]
- Palm acts causally upstream of or within negative regulation of adenylate cyclase activity [PMID 16386234]
- Palm acts causally upstream of or within cytoskeleton organization [PMID 9813098]
- Palm acts causally upstream of or within intracellular protein localization [PMID 16386234]
- Palm acts causally upstream of or within regulation of cell shape [PMID 9813098]
- Palm acts causally upstream of or within adenylate cyclase-inhibiting G protein-coupled receptor signaling pathway [PMID 16386234]
- Palm has protein-membrane adaptor activity [PMID 16386234]
Other statements:
- Palm (located in cytoplasm (part of neuroblast (sensu Vertebrata))) [PMID 9813098]
- Palm (located in plasma membrane (part of neuron)) [PMID 9813098]
- Palm (located in plasma membrane) [PMID 16386234]
- Palm (located in postsynaptic density) [PMID 17114649]